etsrp (ZFIN:ZDB-GENE-050622-14)
GO-CAM causal activity model. Organism: Danio rerio.

Annotated activities:
- etsrp acts causally upstream of or within regulation of endothelial cell differentiation [mutant phenotype: PMID 17531218]